deoxynivalenol (part 2 of 3)
Homo sapiens, Comparative Toxicogenomics Database, MeSH C007262

- GW 506033X inhibits the reaction [deoxynivalenol results in increased expression of CXCL8 mRNA] (PMID 18599499)
- GW 506033X inhibits the reaction [deoxynivalenol results in increased expression of CXCL8 protein] (PMID 18599499)
- lipopolysaccharide, E coli O55-B5 inhibits the reaction [deoxynivalenol results in increased expression of CXCL8 mRNA] (PMID 18485432)
- lipopolysaccharide, E coli O55-B5 inhibits the reaction [deoxynivalenol results in increased expression of CXCL8 protein] (PMID 18485432)
- Oxaliplatin promotes the reaction [deoxynivalenol results in increased expression of CXCL8 mRNA] (PMID 39725263)
- PPARG protein affects the reaction [deoxynivalenol results in decreased degradation of CXCL8 mRNA] (PMID 18485432)
- prolinedithiocarbamate inhibits the reaction [deoxynivalenol results in increased expression of CXCL8 protein] (PMID 18308354)
- RELA protein promotes the reaction [deoxynivalenol results in increased expression of CXCL8 mRNA] (PMID 17636245, 18599499)
- SB 203580 inhibits the reaction [deoxynivalenol results in increased expression of CXCL8 mRNA] (PMID 16364386)
- SB 203580 inhibits the reaction [deoxynivalenol results in increased expression of CXCL8 protein] (PMID 16364386, 18308354)
- SB 203580 inhibits the reaction [deoxynivalenol results in increased secretion of CXCL8 protein] (PMID 20633634, 37315771)
- triptolide inhibits the reaction [deoxynivalenol results in increased secretion of CXCL8 protein] (PMID 20633634)
- [deoxynivalenol co-treated with Zearalenone] affects the expression of CYP3A4 mRNA (PMID 28865950)
- [deoxynivalenol co-treated with Zearalenone] results in decreased expression of CYP3A4 protein (PMID 28865950)
- [deoxynivalenol co-treated with Zearalenone] results in increased expression of CYP3A4 mRNA (PMID 28935499)
- [deoxynivalenol co-treated with Zearalenone] results in increased expression of CYP3A4 protein (PMID 28935499)
- [deoxynivalenol co-treated with Zearalenone] results in decreased expression of CYP4F3 mRNA (PMID 28865950)
- [deoxynivalenol co-treated with Zearalenone] results in increased expression of CYP4F3 mRNA (PMID 28935499)
- [deoxynivalenol results in increased expression of DUSP1 protein] which results in decreased activity of MAPK8 protein (PMID 20708668)
- [deoxynivalenol results in increased expression of DUSP1 protein] which results in decreased activity of MAPK9 protein (PMID 20708668)
- deoxynivalenol results in increased expression of and results in increased phosphorylation of EGR1 protein (PMID 19360757)
- EGR1 protein promotes the reaction [deoxynivalenol results in increased expression of PPARG mRNA] (PMID 18485432)
- EIF2AK2 protein affects the reaction [deoxynivalenol results in increased activity of RELA protein] (PMID 18599499)
- [[Acetylmuramyl-Alanyl-Isoglutamine binds to and results in increased activity of NOD2 protein] which co-treated with deoxynivalenol] affects the localization of ELAVL1 protein (PMID 22003189)
- deoxynivalenol results in increased expression of and results in increased localization of ELAVL1 protein (PMID 19591856)
- ESR1 promotes the reaction [deoxynivalenol results in increased expression of PGR mRNA] (PMID 35588983)
- ESR1 promotes the reaction [deoxynivalenol results in increased expression of TFF1 mRNA] (PMID 35588983)
- deoxynivalenol inhibits the reaction [Cadmium Chloride results in decreased expression of FOS mRNA] (PMID 33309878)
- [Cadmium Chloride co-treated with deoxynivalenol] results in increased expression of FOSB mRNA (PMID 33309878)
- [Cadmium Chloride co-treated with deoxynivalenol] results in increased expression of FOSL1 mRNA (PMID 33309878)
- [Cadmium Chloride co-treated with deoxynivalenol] results in increased expression of FOSL2 mRNA (PMID 33309878)
- Acetylcysteine inhibits the reaction [deoxynivalenol affects the localization of and results in increased activity of FOXO3A protein] (PMID 30169763)
- deoxynivalenol affects the localization of and results in increased activity of FOXO3A protein (PMID 30169763)
- FOXO3A affects the susceptibility to deoxynivalenol (PMID 30169763)
- pyrazolanthrone inhibits the reaction [deoxynivalenol affects the localization of FOXO3A protein] (PMID 30169763)
- NNMT protein promotes the reaction [deoxynivalenol results in decreased expression of GCLC protein] (PMID 39983889)
- Resveratrol inhibits the reaction [deoxynivalenol results in decreased expression of GCLC protein] (PMID 37419272)
- NNMT protein promotes the reaction [deoxynivalenol results in decreased expression of GPX4 protein] (PMID 39983889)
- Resveratrol inhibits the reaction [deoxynivalenol results in decreased expression of GPX4 protein] (PMID 37419272)
- benzoylcarbonyl-aspartyl-glutamyl-valyl-aspartyl-fluoromethyl ketone inhibits the reaction [deoxynivalenol results in increased cleavage of GSDME protein] (PMID 35925383)
- benzyloxycarbonylvalyl-alanyl-aspartyl fluoromethyl ketone inhibits the reaction [deoxynivalenol results in increased cleavage of GSDME protein] (PMID 35925383)
- deoxynivalenol results in decreased expression of and results in increased cleavage of GSDME protein (PMID 35925383)
- [GSDME protein co-treated with deoxynivalenol] results in increased secretion of IL1B protein (PMID 35925383)
- GSDME protein inhibits the reaction [deoxynivalenol results in increased cleavage of PARP1 protein] (PMID 35925383)
- GSDME protein promotes the reaction [deoxynivalenol results in increased secretion of IL6 protein] (PMID 35925383)
- Resveratrol inhibits the reaction [deoxynivalenol results in decreased expression of GSS protein] (PMID 37419272)
- Resveratrol promotes the reaction [deoxynivalenol results in increased expression of GSS protein] (PMID 37419272)
- 2-(4-morpholinyl)-8-phenyl-4H-1-benzopyran-4-one inhibits the reaction [deoxynivalenol results in increased expression of HIF1A mRNA] (PMID 34677630)
- 2-(4-morpholinyl)-8-phenyl-4H-1-benzopyran-4-one inhibits the reaction [deoxynivalenol results in increased expression of HMOX1 mRNA] (PMID 34677630)
- [deoxynivalenol co-treated with Zearalenone] affects the expression of HNF4A mRNA (PMID 28865950)
- AG 1879 inhibits the reaction [deoxynivalenol results in increased expression of HOXA7 mRNA] (PMID 19438726)
- deoxynivalenol inhibits the reaction [IFNG protein results in increased expression of ICAM1 protein] (PMID 19549553)
- 2-(2-amino-3-methoxyphenyl)-4H-1-benzopyran-4-one inhibits the reaction [deoxynivalenol inhibits the reaction [[IFNG protein co-treated with TNF protein co-treated with IL1B protein] results in increased expression of NOS2 protein]] (PMID 25766886)
- Adenine inhibits the reaction [deoxynivalenol inhibits the reaction [[IFNG protein co-treated with TNF protein co-treated with IL1B protein] results in increased expression of NOS2 protein]] (PMID 25766886)
- deoxynivalenol inhibits the reaction [[IFNG protein co-treated with TNF protein co-treated with IL1B protein] results in increased abundance of Nitric Oxide] (PMID 25766886)
- deoxynivalenol inhibits the reaction [[IFNG protein co-treated with TNF protein co-treated with IL1B protein] results in increased expression of NOS2 protein] (PMID 25766886)
- deoxynivalenol inhibits the reaction [IFNG protein results in increased expression of IFNGR1 protein] (PMID 19549553)
- lactacystin inhibits the reaction [deoxynivalenol inhibits the reaction [[IFNG protein co-treated with TNF protein co-treated with IL1B protein] results in increased expression of NOS2 protein]] (PMID 25766886)
- pyrrolidine dithiocarbamic acid inhibits the reaction [deoxynivalenol inhibits the reaction [[IFNG protein co-treated with TNF protein co-treated with IL1B protein] results in increased expression of NOS2 protein]] (PMID 25766886)
- SB 203580 inhibits the reaction [deoxynivalenol inhibits the reaction [[IFNG protein co-treated with TNF protein co-treated with IL1B protein] results in increased expression of NOS2 protein]] (PMID 25766886)
- benzoylcarbonyl-aspartyl-glutamyl-valyl-aspartyl-fluoromethyl ketone inhibits the reaction [deoxynivalenol results in increased secretion of IL1B protein] (PMID 35925383)
- benzyloxycarbonylvalyl-alanyl-aspartyl fluoromethyl ketone inhibits the reaction [deoxynivalenol results in increased secretion of IL1B protein] (PMID 35925383)
- deoxynivalenol promotes the reaction [Lipopolysaccharides results in increased expression of IL1B mRNA] (PMID 16687389)
- [Zearalenone co-treated with deoxynivalenol] results in increased expression of IL1B mRNA (PMID 35090964)
- benzoylcarbonyl-aspartyl-glutamyl-valyl-aspartyl-fluoromethyl ketone inhibits the reaction [deoxynivalenol results in increased secretion of IL6 protein] (PMID 35925383)
- benzyloxycarbonylvalyl-alanyl-aspartyl fluoromethyl ketone inhibits the reaction [deoxynivalenol results in increased secretion of IL6 protein] (PMID 35925383)
- [Zearalenone co-treated with deoxynivalenol] results in increased expression of IL6 mRNA (PMID 35090964)
- [Cadmium Chloride co-treated with deoxynivalenol] results in increased expression of JUN mRNA (PMID 33309878)
- deoxynivalenol results in increased expression of and results in increased phosphorylation of JUN protein (PMID 19360757)
- [Cadmium Chloride co-treated with deoxynivalenol] results in increased expression of JUNB mRNA (PMID 33309878)
- [Cadmium Chloride co-treated with deoxynivalenol] results in increased expression of JUND mRNA (PMID 33309878)
- AG 1879 inhibits the reaction [deoxynivalenol results in increased expression of KMT2A mRNA] (PMID 19438726)
- deoxynivalenol promotes the reaction [SP1 protein binds to KMT2A promoter] (PMID 19438726)
- SP1 protein promotes the reaction [deoxynivalenol results in increased expression of KMT2A mRNA] (PMID 19438726)
- AG 1879 inhibits the reaction [deoxynivalenol results in increased phosphorylation of MAP2K6 protein] (PMID 20181660)
- AG 1879 inhibits the reaction [deoxynivalenol results in increased phosphorylation of MAP3K5 protein] (PMID 20181660)
- deoxynivalenol results in increased phosphorylation of and results in increased activity of MAPK1 protein (PMID 18006205, 18485432, 19360757)
- MAPK1 protein promotes the reaction [deoxynivalenol results in increased expression of PPARG mRNA] (PMID 18485432)
- deoxynivalenol results in increased phosphorylation of and results in increased activity of MAPK14 protein (PMID 16364386)
- deoxynivalenol results in increased phosphorylation of and results in increased activity of MAPK3 protein (PMID 18006205, 18485432, 19360757)
- MAPK3 protein promotes the reaction [deoxynivalenol results in increased expression of PPARG mRNA] (PMID 18485432)
- deoxynivalenol results in increased phosphorylation of and results in increased activity of MAPK8 protein (PMID 18485432, 19360757)
- deoxynivalenol results in increased phosphorylation of and results in increased activity of MAPK9 protein (PMID 18485432, 19360757)
- MEIS3 protein results in decreased susceptibility to deoxynivalenol (PMID 26763390)
- [Zearalenone co-treated with deoxynivalenol] results in decreased expression of MIR221 mRNA (PMID 35090964)
- deoxynivalenol results in increased expression of and results in increased secretion of MUC5AC protein (PMID 24496642)
- deoxynivalenol results in increased expression of and results in increased secretion of MUC5B protein (PMID 24496642)
- 2-(4-morpholinyl)-8-phenyl-4H-1-benzopyran-4-one inhibits the reaction [deoxynivalenol results in increased expression of NFE2L2 mRNA] (PMID 34677630)
- Resveratrol inhibits the reaction [deoxynivalenol results in decreased expression of NFE2L2 protein] (PMID 37419272)
- lipopolysaccharide, E coli O55-B5 inhibits the reaction [deoxynivalenol results in increased degradation of NFKBIA protein] (PMID 18485432)
- NNMT protein promotes the reaction [deoxynivalenol results in decreased expression of NQO1 protein] (PMID 39983889)
- NNMT protein promotes the reaction [deoxynivalenol results in decreased expression of SLC7A11 protein] (PMID 39983889)
- [[Acetylmuramyl-Alanyl-Isoglutamine binds to and results in increased activity of NOD2 protein] which co-treated with deoxynivalenol] affects the phosphorylation of RELA protein (PMID 22003189)
- deoxynivalenol results in increased ubiquitination of and results in increased degradation of NOS2 protein (PMID 25766886)
- lactacystin inhibits the reaction [deoxynivalenol results in increased degradation of NOS2 protein] (PMID 25766886)
- Resveratrol inhibits the reaction [deoxynivalenol results in decreased expression of NQO1 protein] (PMID 37419272)
- benzoylcarbonyl-aspartyl-glutamyl-valyl-aspartyl-fluoromethyl ketone inhibits the reaction [deoxynivalenol results in decreased expression of and results in increased cleavage of PARP1 protein] (PMID 35925383)
- benzyloxycarbonylvalyl-alanyl-aspartyl fluoromethyl ketone inhibits the reaction [deoxynivalenol results in decreased expression of and results in increased cleavage of PARP1 protein] (PMID 35925383)
- benzyloxycarbonylvalyl-alanyl-aspartyl fluoromethyl ketone inhibits the reaction [deoxynivalenol results in increased cleavage of PARP1 protein] (PMID 35925383)
- deoxynivalenol results in decreased expression of and results in increased cleavage of PARP1 protein (PMID 35925383)
- afimoxifene inhibits the reaction [deoxynivalenol results in increased expression of PGR mRNA] (PMID 35588983)
- deoxynivalenol promotes the reaction [Estradiol results in increased expression of PGR mRNA] (PMID 35588983)
- deoxynivalenol promotes the reaction [Zearalenone results in increased expression of PGR mRNA] (PMID 35588983)
- 15-deoxy-delta(12,14)-prostaglandin J2 inhibits the reaction [deoxynivalenol results in increased expression of PPARG protein] (PMID 18485432)
- lipopolysaccharide, E coli O55-B5 affects the reaction [deoxynivalenol results in increased expression of PPARG mRNA] (PMID 18485432)
- U 0126 inhibits the reaction [deoxynivalenol results in increased expression of PPARG mRNA] (PMID 18485432)
- Lutein inhibits the reaction [deoxynivalenol results in increased expression of PTGS2 protein] (PMID 20347963)
- Oxaliplatin promotes the reaction [deoxynivalenol results in increased expression of PTGS2 mRNA] (PMID 39725263)
- deoxynivalenol promotes the reaction [3-aminopyridine-2-carboxaldehyde thiosemicarbazone results in increased activity of RELA protein] (PMID 39725263)
- deoxynivalenol promotes the reaction [3-aminopyridine-2-carboxaldehyde thiosemicarbazone results in increased phosphorylation of RELA protein] (PMID 39725263)
- deoxynivalenol promotes the reaction [Oxaliplatin results in increased activity of RELA protein] (PMID 39725263)
- deoxynivalenol promotes the reaction [Oxaliplatin results in increased phosphorylation of RELA protein] (PMID 39725263)
- Lutein inhibits the reaction [deoxynivalenol affects the localization of RELA protein] (PMID 20347963)
- Lutein inhibits the reaction [deoxynivalenol results in increased expression of RELA protein] (PMID 20347963)
- SB 203580 inhibits the reaction [deoxynivalenol results in increased activity of RELA protein] (PMID 18599499)
- 2-(4-morpholinyl)-8-phenyl-4H-1-benzopyran-4-one inhibits the reaction [deoxynivalenol results in increased expression of SIRT1 mRNA] (PMID 34677630)
- GW 4064 inhibits the reaction [deoxynivalenol results in decreased expression of SLC10A2 mRNA] (PMID 35224661)
- SB 203580 inhibits the reaction [deoxynivalenol results in decreased expression of SLC10A2 mRNA] (PMID 37315771)
- Resveratrol inhibits the reaction [deoxynivalenol results in decreased expression of SLC7A11 protein] (PMID 37419272)
- [deoxynivalenol co-treated with Zearalenone] affects the expression of TF mRNA (PMID 28865950)
- [deoxynivalenol co-treated with Zearalenone] results in increased expression of TF mRNA (PMID 28935499)
- 2-(2-amino-3-methoxyphenyl)-4H-1-benzopyran-4-one affects the reaction [deoxynivalenol affects the expression of TFF1 mRNA] (PMID 30854615)
- Adenine affects the reaction [deoxynivalenol affects the expression of TFF1 mRNA] (PMID 30854615)
- afimoxifene inhibits the reaction [deoxynivalenol results in increased expression of TFF1 mRNA] (PMID 35588983)
- deoxynivalenol promotes the reaction [Estradiol results in increased expression of TFF1 mRNA] (PMID 35588983)
- deoxynivalenol promotes the reaction [Zearalenone results in increased expression of TFF1 mRNA] (PMID 35588983)
- SB 203580 affects the reaction [deoxynivalenol affects the expression of TFF1 mRNA] (PMID 30854615)
- 2-(2-amino-3-methoxyphenyl)-4H-1-benzopyran-4-one affects the reaction [deoxynivalenol affects the expression of TFF2 mRNA] (PMID 30854615)
- Adenine affects the reaction [deoxynivalenol affects the expression of TFF2 mRNA] (PMID 30854615)
- SB 203580 affects the reaction [deoxynivalenol affects the expression of TFF2 mRNA] (PMID 30854615)
- 2-(2-amino-3-methoxyphenyl)-4H-1-benzopyran-4-one affects the reaction [deoxynivalenol affects the expression of TFF3 mRNA] (PMID 30854615)
- Adenine affects the reaction [deoxynivalenol affects the expression of TFF3 mRNA] (PMID 30854615)
- SB 203580 affects the reaction [deoxynivalenol affects the expression of TFF3 mRNA] (PMID 30854615)
- [15-acetyldeoxynivalenol co-treated with 3-acetyldeoxynivalenol co-treated with deoxynivalenol co-treated with zearalenol co-treated with Zearalenone] results in decreased activity of THRB protein (PMID 27481073)
- deoxynivalenol inhibits the reaction [Triiodothyronine results in increased activity of THRB protein] (PMID 31077750)
- Oxaliplatin promotes the reaction [deoxynivalenol results in increased expression of TNF mRNA] (PMID 39725263)
- Aflatoxin B1 promotes the reaction [deoxynivalenol results in increased expression of TP53 mRNA] (PMID 30668976)
- [Zearalenone co-treated with Aflatoxin B1] promotes the reaction [deoxynivalenol results in increased expression of TP53 mRNA] (PMID 30668976)
- UGT2B4 protein results in increased glucuronidation of deoxynivalenol (PMID 24927789)
- UGT2B7 protein results in increased glucuronidation of deoxynivalenol (PMID 24927789)

Effects on cell and tissue processes:
- deoxynivalenol results in decreased aerobic electron transport chain, in Monocytes, Cell Line, Tumor (PMID 28013001)
- 2-(4-morpholinyl)-8-phenyl-4H-1-benzopyran-4-one promotes the reaction [deoxynivalenol results in increased apoptotic process], in Prostate, Epithelial Cells, Cell Line, Transformed (PMID 34677630)
- benzyloxycarbonylvalyl-alanyl-aspartyl fluoromethyl ketone inhibits the reaction [deoxynivalenol results in increased apoptotic process], in Hepatocytes, Cell Line (PMID 35925383)
- Cadmium Chloride promotes the reaction [deoxynivalenol results in increased apoptotic process], in HT29 Cells (PMID 33309878)
- deoxynivalenol promotes the reaction [Cadmium Chloride results in increased apoptotic process], in HT29 Cells (PMID 33309878)
- deoxynivalenol results in increased apoptotic process, in HT29 Cells (PMID 20347963, 33309878)
- deoxynivalenol results in increased apoptotic process, in Hep G2 Cells (PMID 27757495)
- deoxynivalenol results in increased apoptotic process, in Prostate, Epithelial Cells, Cell Line, Transformed (PMID 34677630)
- deoxynivalenol results in increased apoptotic process, in Hepatocytes, Cell Line (PMID 35925383)
- deoxynivalenol results in increased apoptotic process, in HaCaT Cells (PMID 37705238)
- GSDME protein inhibits the reaction [deoxynivalenol results in increased apoptotic process], in Hepatocytes, Cell Line (PMID 35925383)
- Lutein inhibits the reaction [deoxynivalenol results in increased apoptotic process], in HT29 Cells (PMID 20347963)
- [Zearalenone co-treated with deoxynivalenol] results in increased apoptotic process, in Hep G2 Cells (PMID 35090964)
- deoxynivalenol results in increased autophagy, in Prostate, Epithelial Cells, Cell Line, Transformed (PMID 34677630)
- deoxynivalenol affects bile acid and bile salt transport, in Caco-2 Cells (PMID 35224661)
- [deoxynivalenol affects bile acid and bile salt transport] which results in decreased transport of Glycochenodeoxycholic Acid, in Caco-2 Cells (PMID 35224661)
- [deoxynivalenol affects bile acid and bile salt transport] which results in decreased transport of Glycocholic Acid, in Caco-2 Cells (PMID 35224661)
- [deoxynivalenol affects bile acid and bile salt transport] which results in decreased transport of Glycodeoxycholic Acid, in Caco-2 Cells (PMID 35224661)
- [deoxynivalenol affects bile acid and bile salt transport] which results in decreased transport of glycolithocholic acid, in Caco-2 Cells (PMID 35224661)
- [deoxynivalenol affects bile acid and bile salt transport] which results in decreased transport of glycoursodeoxycholic acid, in Caco-2 Cells (PMID 35224661)
- [deoxynivalenol affects bile acid and bile salt transport] which results in decreased transport of Taurochenodeoxycholic Acid, in Caco-2 Cells (PMID 35224661)
- [deoxynivalenol affects bile acid and bile salt transport] which results in decreased transport of Taurocholic Acid, in Caco-2 Cells (PMID 35224661)
- [deoxynivalenol affects bile acid and bile salt transport] which results in decreased transport of Taurodeoxycholic Acid, in Caco-2 Cells (PMID 35224661)
- [deoxynivalenol affects bile acid and bile salt transport] which results in decreased transport of Taurolithocholic Acid, in Caco-2 Cells (PMID 35224661)
- [deoxynivalenol affects bile acid and bile salt transport] which results in decreased transport of ursodoxicoltaurine, in Caco-2 Cells (PMID 35224661)
- deoxynivalenol results in increased cell death, in Hep G2 Cells (PMID 27757495)
- deoxynivalenol results in increased cell death, in U937 Cells (PMID 18636399)
- leontopodic acid inhibits the reaction [deoxynivalenol results in increased cell death], in U937 Cells (PMID 18636399)
- [Aflatoxin B1 co-treated with deoxynivalenol] affects the reaction [Zearalenone results in decreased cell growth], in Caco-2 Cells (PMID 30668976)
- Aflatoxin B1 promotes the reaction [deoxynivalenol results in decreased cell growth], in Caco-2 Cells (PMID 30668976)
